Direct Targeting of Beta-Catenin in the Wnt Signaling Pathway: Current Progress and Perspectives
Direct Targeting of β-Catenin in the Wnt Signaling Pathway: Current Progress and Perspectives. Zhen Wang, et al. Med Res Rev. ;41(4):2109-2129. PMC8217106, F1

Overview of the Wnt/β-catenin signaling pathway in its on and off state. β-cat: β-catenin.

Automatic matches of the figure's words to Homo sapiens gene names (unchecked): APC, LRP5, BCL9, CAT, LRP6, GSK3B
